MEI5 (SGD:S000006042)
GO-CAM causal activity model. Organism: Saccharomyces cerevisiae S288C.

Annotated activities:
- CPX-1288 has DNA strand exchange activator activity [direct assay: PMID 41206037]
- CPX-1288 has enzyme regulator activity; input DMC1 [direct assay: PMID 39275989]
- MEI5 has enzyme regulator activity [direct assay: PMID 39275989]
- MEI5 acts in meiotic DNA recombinase assembly [mutant phenotype: PMID 15579681, PMID 15620352]
- MEI5 acts in reciprocal meiotic recombination [mutant phenotype: PMID 15579681, PMID 15620352]
Other statements:
- MEI5 (located in condensed nuclear chromosome) [direct assay: PMID 15579681]
- MEI5 (located in condensed nuclear chromosome) [direct assay: PMID 15620352]
- MEI5 (located in nucleus) [high throughput direct assay: PMID 24390141]